Ornidazole
Mus musculus, Comparative Toxicogenomics Database, MeSH D009950

Effects on cell and tissue processes:
- Ornidazole affects gamma-aminobutyric acid biosynthetic process, in Brain (PMID 26415617)
- Ornidazole affects glutamate biosynthetic process, in Brain (PMID 26415617)
